Relations of Homo sapiens NDUFB4 in Comparative Toxicogenomics Database, through Pathway Commons
Gene-to-gene relations here were derived automatically, often by joining two papers through a shared chemical. They need not mean that one gene acts on the other.

NDUFB4 has its expression controlled by PON1 [PMID 21673326].
NDUFB4 has its state changed by AQP7 [PMID 11972053, 32406909]; AQP9 [PMID 11972053, 19341753, 32406909]; AS3MT [PMID 28537708, 32406909]; CTSL [PMID 23968587, 32406909]; GSTO1 [PMID 16930657, 32406909]; PNP [PMID 12928150, 19248796, 32406909]; SLCO1B1 [PMID 16479312, 32406909].
NDUFB4 is affected by 17beta-estradiol [PMID 23019147]; 4,4'-sulfonyldiphenol [PMID 34186270]; FR900359 [PMID 37730182]; Vincristine [PMID 23649840]; all-trans-retinoic acid [PMID 33167477]; arsenite(3-) [PMID 32406909]; bis(2-ethylhexyl) phthalate [PMID 28412506]; bisphenol A [PMID 23557687, 25047013, 28159858, 30903817, 32156529, 33243503 and 3 more]; copper(II) sulfate [PMID 19549813]; cyclosporin A [PMID 27989131]; disodium selenite [PMID 18175754]; doxorubicin [PMID 26873546, 29803840]; ivermectin [PMID 32959892]; lipopolysaccharide [PMID 31059760]; methylmercury chloride [PMID 28001369]; ozone [PMID 35430440]; paracetamol [PMID 29067470, 31059760, 33387578]; poly(amido amine) [PMID 19643170]; rotenone [PMID 18191903]; sodium arsenite [PMID 29361514, 34032870]; valproic acid [PMID 23179753, 25192806]; vorinostat [PMID 27188386].
NDUFB4 is in a complex with G3BP1.